# TRPC5
Organism: Homo sapiens

Complexes listed under this subunit:
Short transient receptor potential channel complex, TRPC1-TRPC5 variant: TRPC1, TRPC5 [ComplexPortal; PMID 38273937, 14755292, 22157757]
Short transient receptor potential channel complex,TRPC1-TRPC4-TRPC5 variant: TRPC1, TRPC4, TRPC5 [ComplexPortal; PMID 38273937, 14755292, 22157757, 32004513; PDB:8WPM, PDB:8WPL]
Short transient receptor potential channel complex, TRPC5 variant: TRPC5 x4 [ComplexPortal, PDB; PMID 38273937, 14755292, 22157757; PDB:7e4t, PDB:8gvw, PDB:9g4y, PDB:7E4T, PDB:7D4Q, PDB:7d4p, PDB:9m4w, PDB:7X6I]